P5091
Homo sapiens, Comparative Toxicogenomics Database, MeSH C576408

Interactions in context:
- P5091 promotes the reaction [Arsenic results in increased expression of H2AX protein] (PMID 35821281)
- P5091 inhibits the reaction [Arsenic results in increased expression of HMOX1 protein] (PMID 35821281)

Effects on cell and tissue processes:
- P5091 promotes the reaction [[Arsenic results in increased DNA catabolic process] which results in increased expression of H2AX protein], in Hep G2 Cells (PMID 35821281)
- P5091 promotes the reaction [[Arsenic affects reactive oxygen species metabolic process] which results in increased abundance of Reactive Oxygen Species], in Hep G2 Cells (PMID 35821281)
